Pathway figure: Ste5 coordinates signal activation in the yeast mating pathway
Paper: Signal integration through blending, bolstering and bifurcating of intracellular information. Catherine T Pawson, et al. Nat Struct Mol Biol. ;17(6):653-658. PMC3086636, F3

Caption: Ste5 coordinates signal activation in the yeast mating pathway. (a) In response to the presence of pheromone, Ste20 is activated at the cell membrane and in turn activates its downstream target Ste11. This initiates a cascade of phosphorylation events leading to the activation and release of the terminal component Fus3 from the Ste5 scaffold. By spatially coordinating the kinases involved in the pheromone response, Ste5 ensures both the speed and accuracy of signaling. (b) AKAP-Lbc coordinates the activation and translocation of protein kinase D. The integration of calcium/phospholipid (diacylglycerol, DAG) and cAMP signals promotes the activation of PKA and PKC respectively. These enzyme activities act synergistically to promote the phosphorylation of PKD in the active-site loop and its release from the anchoring protein complex. The newly active enzyme is then free to translocate into the nucleus, where it can phosphorylate the DNA-modifying enzyme HDAC5. Phospho-HDAC5 then exits the nucleus, thereby promoting the relaxation of DNA. In cardiomyocytes, this leads to transcriptional activation of genes that propagate the hypertrophic responses.
